Pathway figure: Organizing role of Wnt signaling pathway during arthropod posterior growth
Paper: The organizing role of Wnt signaling pathway during arthropod posterior growth. Marco Mundaca-Escobar, et al. Front Cell Dev Biol. 2022;10:944673. PMC9389326, F5
Automatic matches of the figure's words to Mus musculus gene names (unchecked): Pt, Cs, dp

Caption: Wnt pathway role on the segmentation gene network at the SAZ. Regulatory relationships of the Wnt signaling pathway with the Notch pathway, the caudal gene and the dynamic/oscillatory genes (belonging to the Notch pathway or to the Pair-Rule gene family) in the SAZ, based on current evidence in chelicerates (orange letters) and insects (purple letters). Genes with a dynamic/oscillatory behavior at the SAZ in different arthropods are shown at the bottom. C. salei (Cs); D. pulex (Dp); G. bimaculatus (Gb); O. fasciatus (Of); P. americana (Pa); P. tepidariorum (Pt); S. maritima (Sm); T. castaneum (Tc).
